One subsystem of iEK1008, a genome-scale metabolic model of Mycobacterium tuberculosis H37Rv: 88 reactions and 74 genes.

1. Cytidylate kinase (CMP), EC 2.7.4.25, 2.7.4.14
   ATP + CMP <-> ADP + CDP  (cytosol)
   Genes: cmk [Rv1712]

2. Nucleoside-diphosphate kinase (ATP:CDP), EC 2.7.4.6
   ATP + CDP <-> ADP + CTP  (cytosol)
   Genes: ndkA [Rv2445c]

3. DCTP deaminase, EC 3.5.4.13
   CTP + H2O + H+ -> Ammonium + UTP  (cytosol)
   Genes: dcd [Rv0321]

4. CTP synthase  NH3, EC 6.3.4.2
   ATP + Ammonium + UTP -> ADP + CTP + 2 H+ + Phosphate  (cytosol)
   Genes: pyrG [Rv1699]

5. Nucleoside triphosphate pyrophosphorylase (ctp), EC 3.6.1.8, 3.6.1.9, 3.6.1.65
   CTP + H2O -> CMP + H+ + Diphosphate  (cytosol)
   Genes: mutT2 [Rv1160]

6. CTP synthase (glutamine), EC 6.3.4.2
   ATP + L-Glutamine + H2O + UTP -> ADP + CTP + L-Glutamate + 2 H+ + Phosphate  (cytosol)
   Genes: pyrG [Rv1699]

7. Nucleoside-diphosphate kinase (ATP:UDP), EC 2.7.4.6
   ATP + UDP <-> ADP + UTP  (cytosol)
   Genes: ndkA [Rv2445c]

8. Ribonucleoside triphosphate reductase  UTP, EC 1.17.4.2
   Reduced thioredoxin + UTP -> DUTP + H2O + Oxidized thioredoxin  (cytosol)

9. DUTP diphosphatase, EC 3.6.1.-, 3.6.1.23, 3.6.1.9
   DUTP + H2O -> DUMP + H+ + Diphosphate  (cytosol)
   Genes: dut [Rv2697c]

10. 5'-nucleotidase (dUMP), EC 3.1.3.5, 3.1.3.89
   DUMP + H2O -> Deoxyuridine + Phosphate  (cytosol)

11. Deoxyuridine kinase (ATP:Deoxyuridine), EC 2.7.1.145, 2.7.1.21
   ATP + Deoxyuridine -> ADP + DUMP + H+  (cytosol) Closed in the default model.

12. Uridylate kinase (dUMP), EC 2.7.4.13, 2.7.4.4, 2.7.4.9
   ATP + DUMP <-> ADP + DUDP  (cytosol)

13. Nucleoside-diphosphate kinase (ATP:dUDP), EC 2.7.4.6
   ATP + DUDP <-> ADP + DUTP  (cytosol)
   Genes: ndkA [Rv2445c]

14. Thymidylate synthase, EC 2.1.1.45
   DUMP + 5,10-Methylenetetrahydrofolate -> 7,8-Dihydrofolate + DTMP  (cytosol)
   Genes: thyA [Rv2764c]

15. DTMP kinase, EC 2.7.4.13, 2.7.4.12, 2.7.4.9
   ATP + DTMP <-> ADP + DTDP  (cytosol)
   Genes: tmk [Rv3247c]

16. Nucleoside-diphosphate kinase (ATP:dTDP), EC 2.7.4.6
   ATP + DTDP <-> ADP + DTTP  (cytosol)
   Genes: ndkA [Rv2445c]

17. Thymidylate synthase (FAD dependent), EC 2.1.1.148
   DUMP + H+ + 5,10-Methylenetetrahydrofolate + NADPH -> DTMP + NADP+ + 5,6,7,8-Tetrahydrofolate  (cytosol)
   Genes: thyX [Rv2754c]

18. Phosphoribosylaminoimidazolecarboxamide formyltransferase, EC 2.1.2.3
   10-Formyltetrahydrofolate + 5-Amino-1-(5-Phospho-D-ribosyl)imidazole-4-carboxamide <-> 5-Formamido-1-(5-phospho-D-ribosyl)imidazole-4-carboxamide + 5,6,7,8-Tetrahydrofolate  (cytosol)
   Genes: purH [Rv0957]

19. IMP cyclohydrolase, EC 2.1.2.3, 3.5.4.10
   H2O + IMP <-> 5-Formamido-1-(5-phospho-D-ribosyl)imidazole-4-carboxamide  (cytosol)
   Genes: purH [Rv0957]

20. Deoxyuridine phosphorylase, EC 2.4.2.3, 2.4.2.1, 2.4.2.4, 2.4.2.2
   Deoxyuridine + Phosphate <-> 2-Deoxy-D-ribose 1-phosphate + Uracil  (cytosol)

21. Purine-nucleoside phosphorylase (Deoxyadenosine), EC 2.4.2.1
   Deoxyadenosine + Phosphate <-> 2-Deoxy-D-ribose 1-phosphate + Adenine  (cytosol)
   Genes: deoD [Rv3307]

22. Purine-nucleoside phosphorylase (Deoxyguanosine), EC 2.4.2.1, 2.4.2.4
   Deoxyguanosine + Phosphate <-> 2-Deoxy-D-ribose 1-phosphate + Guanine  (cytosol)

23. Purine-nucleoside phosphorylase (Deoxyinosine), EC 2.4.2.1, 2.4.2.4
   Deoxyinosine + Phosphate <-> 2-Deoxy-D-ribose 1-phosphate + Hypoxanthine  (cytosol)
   Genes: deoD [Rv3307]

24. Thymidine phosphorylase, EC 2.4.2.4, 2.4.2.2
   Phosphate + Thymidine <-> 2-Deoxy-D-ribose 1-phosphate + Thymine  (cytosol)
   Genes: deoA [Rv3314c]

25. Hypoxanthine phosphoribosyltransferase (Hypoxanthine), EC 2.4.2.8
   Hypoxanthine + 5-Phospho-alpha-D-ribose 1-diphosphate -> IMP + Diphosphate  (cytosol)
   Genes: hpt [Rv3624c]

26. Adenylosuccinate synthase, EC 6.3.4.4
   L-Aspartate + GTP + IMP -> N6-(1,2-Dicarboxyethyl)-AMP + GDP + 2 H+ + Phosphate  (cytosol)
   Genes: purA [Rv0357c]

27. Adenylsuccinate lyase, EC 4.3.2.2
   N6-(1,2-Dicarboxyethyl)-AMP <-> AMP + Fumarate  (cytosol)
   Genes: purB [Rv0777]

28. Adenylosuccinate lyase, EC 4.3.2.2
   (S)-2-[5-Amino-1-(5-phospho-D-ribosyl)imidazole-4-carboxamido]succinate <-> 5-Amino-1-(5-Phospho-D-ribosyl)imidazole-4-carboxamide + Fumarate  (cytosol)
   Genes: purB [Rv0777]

29. IMP dehydrogenase, EC 1.1.1.205
   H2O + IMP + NAD+ -> H+ + NADH + Xanthosine 5'-phosphate  (cytosol)
   Genes: guaB2 [Rv3411c] and guaB3 [Rv3410c] and guaB1 [Rv1843c]

30. GMP synthase, EC 6.3.5.2
   ATP + L-Glutamine + H2O + Xanthosine 5'-phosphate -> AMP + L-Glutamate + GMP + 2 H+ + Diphosphate  (cytosol)
   Genes: guaA [Rv3396c]

31. Guanylate kinase (GMP:ATP), EC 2.7.4.8
   ATP + GMP <-> ADP + GDP  (cytosol)
   Genes: gmk [Rv1389]

32. Purine-nucleoside phosphorylase (Inosine), EC 2.4.2.15, 2.4.2.1
   Inosine + Phosphate <-> Hypoxanthine + Alpha-D-Ribose 1-phosphate  (cytosol)
   Genes: deoD [Rv3307]

33. Purine-nucleoside phosphorylase (Adenosine), EC 2.4.2.1
   Adenosine + Phosphate <-> Adenine + Alpha-D-Ribose 1-phosphate  (cytosol)
   Genes: deoD [Rv3307]

34. Adenine phosphoribosyltransferase, EC 2.4.2.8, 2.4.2.7
   Adenine + 5-Phospho-alpha-D-ribose 1-diphosphate -> AMP + Diphosphate  (cytosol)
   Genes: apt [Rv2584c]

35. Purine-nucleoside phosphorylase (Guanosine), EC 2.4.2.15, 2.4.2.1
   Guanosine + Phosphate <-> Guanine + Alpha-D-Ribose 1-phosphate  (cytosol)
   Genes: deoD [Rv3307]

36. Purine-nucleoside phosphorylase (Xanthosine), EC 2.4.2.1, 2.4.2.-
   Phosphate + Xanthosine <-> Alpha-D-Ribose 1-phosphate + Xanthine  (cytosol)
   Genes: deoD [Rv3307]

37. Uracil phosphoribosyltransferase, EC 2.4.2.9
   5-Phospho-alpha-D-ribose 1-diphosphate + Uracil -> Diphosphate + UMP  (cytosol)
   Genes: upp [Rv3309c]

38. 5'-nucleotidase (UMP), EC 3.1.3.5
   H2O + UMP -> Phosphate + Uridine  (cytosol)

39. Uridine kinase (GTP:Uridine), EC 2.7.1.48
   GTP + Uridine -> GDP + H+ + UMP  (cytosol)

40. UMP kinase, EC 2.7.4.4, 2.7.4.22, 2.7.4.14
   ATP + UMP <-> ADP + UDP  (cytosol)
   Genes: cmk [Rv1712] and pyrH [Rv2883c]

41. YUMP synthetase
   Alpha-D-Ribose 5-phosphate + Uracil <-> H2O + Pseudouridine 5 phosphate  (cytosol)
   Genes: truB [Rv2793c] or Rv3300c

42. MNXR70450
   H2O + NAD+ + Uracil <-> Barbiturate + H+ + NADH  (cytosol)

43. Thioredoxin reductase (NADPH), EC 1.8.1.9, 1.6.4.5
   H+ + NADPH + Oxidized thioredoxin -> NADP+ + Reduced thioredoxin  (cytosol)
   Genes: trxB2 [Rv3913]

44. Ribonucleoside-diphosphate reductase (ADP), EC 1.17.4.1
   ADP + Reduced thioredoxin -> DADP + H2O + Oxidized thioredoxin  (cytosol)
   Genes: (nrdE [Rv3051c] and nrdF2 [Rv3048c]) or (nrdZ [Rv0570] and nrdF1 [Rv1981c])

45. Nucleoside-diphosphate kinase (ATP:dADP), EC 2.7.4.6
   ATP + DADP <-> ADP + DATP  (cytosol)
   Genes: ndkA [Rv2445c]

46. Ribonucleoside-diphosphate reductase (GDP), EC 1.17.4.1
   GDP + Reduced thioredoxin -> DGDP + H2O + Oxidized thioredoxin  (cytosol)
   Genes: nrdE [Rv3051c] and nrdF2 [Rv3048c]

47. Deoxyguanylate kinase (dGMP:ATP), EC 2.7.4.13, 2.7.4.12, 2.7.4.8
   ATP + DGMP <-> ADP + DGDP  (cytosol)
   Genes: gmk [Rv1389]

48. Nucleoside-diphosphate kinase (ATP:dGDP), EC 2.7.4.6
   ATP + DGDP <-> ADP + DGTP  (cytosol)
   Genes: ndkA [Rv2445c]

49. Nucleoside triphosphate tripolyhydrolase, EC 3.1.5.1
   DGTP + H2O -> Deoxyguanosine + Inorganic triphosphate  (cytosol)
   Genes: dgt [Rv2344c]

50. Adenylate kinase (Inorganic triphosphate), EC 2.7.4.3
   AMP + Inorganic triphosphate <-> ADP + Diphosphate  (cytosol)
   Genes: adk [Rv0733]

51. Ribonucleoside-diphosphate reductase (CDP), EC 1.17.4.1
   CDP + Reduced thioredoxin -> DCDP + H2O + Oxidized thioredoxin  (cytosol)
   Genes: nrdE [Rv3051c] and nrdF2 [Rv3048c]

52. Cytidylate kinase (dCMP), EC 2.7.4.13, 2.7.4.14, 2.7.4.25
   ATP + DCMP <-> ADP + DCDP  (cytosol)
   Genes: cmk [Rv1712]

53. Nucleoside-diphosphate kinase (ATP:dCDP), EC 2.7.4.6
   ATP + DCDP <-> ADP + DCTP  (cytosol)
   Genes: ndkA [Rv2445c]

54. DCTP deaminase, EC 3.5.4.13
   DCTP + H2O + H+ -> DUTP + Ammonium  (cytosol)
   Genes: dcd [Rv0321]

55. Ribonucleoside-diphosphate reductase (UDP), EC 1.17.4.1
   Reduced thioredoxin + UDP -> DUDP + H2O + Oxidized thioredoxin  (cytosol)
   Genes: (nrdE [Rv3051c] and nrdF2 [Rv3048c]) or (nrdZ [Rv0570] and nrdF1 [Rv1981c])

56. Adenosine deaminase, EC 3.5.4.4
   Adenosine + H2O + H+ -> Inosine + Ammonium  (cytosol)
   Genes: add [Rv3313c]

57. Inosine hydrolase, EC 3.2.2.8, 3.2.2.2, 3.2.2.1
   H2O + Inosine -> Hypoxanthine + D-Ribose  (cytosol)
   Genes: iunH [Rv3393]

58. Adenylate kinase, EC 2.7.4.3
   AMP + ATP <-> 2 ADP  (cytosol)
   Genes: adk [Rv0733]

59. Deoxycytidine deaminase, EC 3.5.4.5
   Deoxycytidine + H2O + H+ -> Deoxyuridine + Ammonium  (cytosol)

60. Adenylate cyclase, EC 4.6.1.1
   ATP -> CAMP + Diphosphate  (cytosol)
   Genes: ((Rv1318c and Rv1319c and Rv1320c) or cya [Rv1625c] or Rv1647 or Rv1264) or Rv2212 or Rv2435c or Rv1120c or lipJ [Rv1900c] or Rv3645 or Rv0386

61. 3',5'-cyclic-nucleotide phosphodiesterase, EC 3.1.4.53, 3.1.4.17
   CAMP + H2O -> AMP + H+  (cytosol)
   Genes: Rv0805

62. Carbamoyl-phosphate synthase (glutamine-hydrolysing), EC 6.3.5.5
   2 ATP + L-Glutamine + H2O + Bicarbonate -> 2 ADP + Carbamoyl phosphate + L-Glutamate + 2 H+ + Phosphate  (cytosol)
   Genes: carA [Rv1383] and carB [Rv1384]

63. Aspartate carbamoyltransferase, EC 2.1.3.2
   L-Aspartate + Carbamoyl phosphate -> N-Carbamoyl-L-aspartate + H+ + Phosphate  (cytosol)
   Genes: pyrB [Rv1380]

64. Dihydroorotase, EC 3.5.2.3
   (S)-Dihydroorotate + H2O <-> N-Carbamoyl-L-aspartate + H+  (cytosol)
   Genes: pyrC [Rv1381]

65. GTP diphosphokinase, EC 2.7.6.5
   ATP + GTP -> AMP + Guanosine 3'-diphosphate 5'-triphosphate + H+  (cytosol)
   Genes: relA [Rv2583c]

66. Guanosine-5'-triphosphate,3'-diphosphate diphosphatase, EC 3.6.1.40, 3.6.1.11
   Guanosine 3'-diphosphate 5'-triphosphate + H2O <-> H+ + Phosphate + Guanosine 3',5'-bis(diphosphate)  (cytosol)

67. Guanosine-3',5'-bis(diphosphate) 3'-diphosphatase, EC 3.1.7.2
   H2O + Guanosine 3',5'-bis(diphosphate) -> GDP + Diphosphate  (cytosol)

68. GTP diphosphohydrolase, EC 3.6.1.5
   GTP + 2 H2O -> GMP + 2 H+ + 2 Phosphate  (cytosol)
   Genes: relA [Rv2583c]

69. Guanylate cyclase, EC 4.6.1.2, 4.6.1.1
   GTP -> 3',5'-Cyclic GMP + Diphosphate  (cytosol)
   Genes: Rv2435c

70. 3',5'-cyclic-nucleotide phosphodiesterase, EC 3.1.4.35, 3.1.4.17
   3',5'-Cyclic GMP + H2O -> GMP + H+  (cytosol)
   Genes: Rv0805

71. Nucleoside-diphosphate kinase (ATP:GDP), EC 2.7.4.6
   ATP + GDP <-> ADP + GTP  (cytosol)
   Genes: ndkA [Rv2445c]

72. 5'-nucleotidase (CMP), EC 3.1.3.5, 3.1.3.91
   CMP + H2O -> Cytidine + Phosphate  (cytosol)

73. Cytidine deaminase, EC 3.5.4.5
   Cytidine + H2O + H+ -> Ammonium + Uridine  (cytosol)
   Genes: cdd [Rv3315c]

74. Nucleoside triphosphate tripolyhydrolase
   GTP + H2O -> Guanosine + Inorganic triphosphate  (cytosol)
   Genes: dgt [Rv2344c]

75. Polyphosphate kinase
   ATP + Diphosphate -> ADP + Inorganic triphosphate  (cytosol)
   Genes: ppk1 [Rv2984]

76. Sulfate adenylyltransferase, EC 2.7.7.4
   ATP + H+ + Sulfate -> Adenosine 5'-phosphosulfate + Diphosphate  (cytosol)
   Genes: cysD [Rv1285] and Rv1286

77. Orotidine-5'-phosphate decarboxylase, EC 4.1.1.23
   H+ + Orotidine 5'-phosphate -> CO2 + UMP  (cytosol)
   Genes: pyrF [Rv1385]

78. Orotate phosphoribosyltransferase, EC 2.4.2.10
   Orotidine 5'-phosphate + Diphosphate <-> Orotate + 5-Phospho-alpha-D-ribose 1-diphosphate  (cytosol)
   Genes: pyrE [Rv0382c]

79. Glutamine phosphoribosyldiphosphate amidotransferase, EC 2.4.2.14
   L-Glutamine + H2O + 5-Phospho-alpha-D-ribose 1-diphosphate -> L-Glutamate + Diphosphate + 5-Phospho-beta-D-ribosylamine  (cytosol)
   Genes: purF [Rv0808]

80. Phosphoribosylglycinamide synthase, EC 6.3.4.13
   ATP + Glycine + 5-Phospho-beta-D-ribosylamine <-> ADP + N1-(5-Phospho-D-ribosyl)glycinamide + H+ + Phosphate  (cytosol)
   Genes: purD [Rv0772]

81. Phosphoribosylglycinamide formyltransferase, EC 2.1.2.2
   10-Formyltetrahydrofolate + N1-(5-Phospho-D-ribosyl)glycinamide -> N2-Formyl-N1-(5-phospho-D-ribosyl)glycinamide + H+ + 5,6,7,8-Tetrahydrofolate  (cytosol)
   Genes: purN [Rv0956]

82. Phosphoribosylformylglycinamidine synthase, EC 6.3.5.3
   ATP + N2-Formyl-N1-(5-phospho-D-ribosyl)glycinamide + L-Glutamine + H2O -> ADP + 2-(Formamido)-N1-(5-phospho-D-ribosyl)acetamidine + L-Glutamate + H+ + Phosphate  (cytosol)
   Genes: purL [Rv0803] and purQ [Rv0788]

83. Phosphoribosylaminoimidazole synthase, EC 6.3.3.1
   ATP + 2-(Formamido)-N1-(5-phospho-D-ribosyl)acetamidine -> ADP + 5-amino-1-(5-phospho-D-ribosyl)imidazole + 2 H+ + Phosphate  (cytosol)
   Genes: purM [Rv0809]

84. Phosphoribosylaminoimidazole carboxylase, EC 4.1.1.21
   5-amino-1-(5-phospho-D-ribosyl)imidazole + CO2 -> 5-amino-1-(5-phospho-D-ribosyl)imidazole-4-carboxylate + H+  (cytosol)
   Genes: purE [Rv3275c] and purK [Rv3276c]

85. Phosphoribosylaminoimidazolesuccinocarboxamide synthase, EC 6.3.2.6
   5-amino-1-(5-phospho-D-ribosyl)imidazole-4-carboxylate + L-Aspartate + ATP -> (S)-2-[5-Amino-1-(5-phospho-D-ribosyl)imidazole-4-carboxamido]succinate + ADP + H+ + Phosphate  (cytosol)
   Genes: purC [Rv0780]

86. Urease, EC 3.5.1.5
   H2O + 2 H+ + Urea -> CO2 + 2 Ammonium  (cytosol)
   Genes: ureC [Rv1850] and ureB [Rv1849] and ureA [Rv1848] and ureD [Rv1853] and ureF [Rv1851] and ureG [Rv1852]

87. Dihydoorotic acid dehydrogenase  irreversible, EC 1.3.99.11
   (S)-Dihydroorotate + O2 -> Hydrogen peroxide + Orotate  (cytosol)
   Genes: pyrD [Rv2139]

88. Dihydoorotic acid dehydrogenase (quinone8)
   (S)-Dihydroorotate + Ubiquinone-8 -> Orotate + Ubiquinol-8  (cytosol)
   Genes: pyrD [Rv2139]

Genes: purH, purE, purK, pyrG, cdd, cmk, add, pyrB, adk, dcd, Rv1318c, Rv1319c, Rv1320c, cya, Rv1647, Rv1264, Rv2212, Rv2435c, Rv1120c, lipJ, Rv3645, Rv0386, gmk, carA, carB, apt, purB, pyrC, purA, tmk, dut, guaA, relA, purN, purF, guaB2, guaB3, guaB1, hpt, iunH, ndkA, purM, purC, purL, purQ, deoD, mutT2, dgt, nrdE, nrdF2, nrdZ, nrdF1, ppk1, purD, cysD, Rv1286, pyrF, pyrH, pyrE, upp, ureC, ureB, ureA, ureD, ureF, ureG, deoA, thyA, truB, Rv3300c, trxB2, Rv0805, thyX, pyrD

Subsystem: Purine and Pyrimidine Biosynthesis